MNXR161618: Phospholipid: diacylglycerol acyltransferase (14:0/20:5(5Z,8Z,11Z,14Z,17Z)/22:6(4Z,7Z,10Z,13Z,16Z,19Z))

Reaction: 1,2-Diacyl-sn-glycerol(14:0/20:5(5Z,8Z,11Z,14Z,17Z)) + Phosphatidylcholine(22:6(4Z,7Z,10Z,13Z,16Z,19Z)/22:6(4Z,7Z,10Z,13Z,16Z,19Z)) = 1-22:6(4Z,7Z,10Z,13Z,16Z,19Z)-2-lysophosphatidylcholine + Triacylglycerol (14:0/20:5(5Z,8Z,11Z,14Z,17Z)/22:6(4Z,7Z,10Z,13Z,16Z,19Z))
Not balanced or not checked.
Compounds:
- 1,2-Diacyl-sn-glycerol(14:0/20:5(5Z,8Z,11Z,14Z,17Z)) (MNXM1091508; biggM:12dgr140205n3)
- Phosphatidylcholine(22:6(4Z,7Z,10Z,13Z,16Z,19Z)/22:6(4Z,7Z,10Z,13Z,16Z,19Z)) (MNXM1093808; biggM:pc226n3)
- 1-22:6(4Z,7Z,10Z,13Z,16Z,19Z)-2-lysophosphatidylcholine (MNXM1091655; biggM:1agpc226)
- Triacylglycerol (14:0/20:5(5Z,8Z,11Z,14Z,17Z)/22:6(4Z,7Z,10Z,13Z,16Z,19Z)) (MNXM1094170; biggM:tag140205n3226n3)

The same reaction in each source database:
- BiGG PLDAGAT_MYRS_EPA_DHA_PC_7_c (Phospholipid: diacylglycerol acyltransferase (14:0/20:5(5Z,8Z,11Z,14Z,17Z)/22:6(4Z,7Z,10Z,13Z,16Z,19Z))): 1-22:6(4Z,7Z,10Z,13Z,16Z,19Z)-2-lysophosphatidylcholine + Triacylglycerol (14:0/20:5(5Z,8Z,11Z,14Z,17Z)/22:6(4Z,7Z,10Z,13Z,16Z,19Z)) = 1,2-Diacyl-sn-glycerol(14:0/20:5(5Z,8Z,11Z,14Z,17Z)) + Phosphatidylcholine(22:6(4Z,7Z,10Z,13Z,16Z,19Z)/22:6(4Z,7Z,10Z,13Z,16Z,19Z))
